Possible Homo sapiens genes, matched automatically to the figure's text: NFKBIA, RELB, USP2, PSMD11, CWC27, PSMD2, SOD3, TUBB, TDRP, RNF169, SRP68, MYBL2, KAT7, BRD2, KLHL2, NEDD4, MYO10, ORC6, IRS2, SLC35B1, LRP8, DHX16, TUBA4A
Possible Mus musculus genes, matched automatically to the figure's text: Nfkbia, Relb, Usp2, Psmd11, Cwc27, Psmd2, Sod3, Tdrp, Rnf169, Srp68, Mybl2, Kat7, Brd2, Klhl2, Nedd4, Myo10, Orc6, Irs2, Slc35b1, Lrp8, Dhx16, Tuba4a

Caption: (a) PPI network analysis of the overlapping DEGs. (b) The PPI network of DEGs was constructed using Cytoscape. (c) The PPI network of DEGs was constructed using Cystoscape, and the TUBB gene has been extracted subsequently.
Paper: Novel Discoveries Targeting Pathogenic Gut Microbes and New Therapies in Pancreatic Cancer: Does Pathogenic E. coli Infection Cause Pancreatic Cancer Progression Modulated by TUBB/Rho/ROCK Signaling Pathway? A Bioinformatic Analysis. Wenhao Luo, et al. Biomed Res Int. 2020;2020:2340124. PMC7238364, F5
Pathway figure: PPI network analysis of the overlapping DEGs
